NAD(+) biosynthesis in Ruegeria sp. (strain TM1040) (Silicibacter sp.)

Class: Cofactor biosynthesis

Sub-pathway: deamido-NAD(+) from nicotinate D-ribonucleotide
Step 1 of 1: Probable nicotinate-nucleotide adenylyltransferase, gene nadD (TM1040_2258), UniProt Q1GEC6, EC 2.7.7.18
  nicotinate beta-D-ribonucleotide + ATP + H(+) = deamido-NAD(+) + diphosphate [RHEA:22860]
  Evidence for the pathway: by sequence model
